Selenok (MGI:MGI:1931466)
GO-CAM causal activity model. Organism: Mus musculus.

Annotated activities:
- Selenok acts causally upstream of or within calcium ion transport [mutant phenotype: PMID 21220695]
- Selenok acts causally upstream of or within calcium ion transport (occurs in bone marrow macrophage) [mutant phenotype: PMID 21849499]
- Selenok acts causally upstream of or within protein palmitoylation [mutant phenotype: PMID 23444136]
- Selenok acts causally upstream of or within positive regulation of T cell proliferation [mutant phenotype: PMID 21220695]
- Selenok acts causally upstream of or within positive regulation of T cell migration [mutant phenotype: PMID 21220695]
- Selenok acts causally upstream of or within respiratory burst after phagocytosis (occurs in bone marrow macrophage) [mutant phenotype: PMID 21220695]
- Selenok acts causally upstream of or within regulation of protein transport [mutant phenotype: PMID 23444136]
- Selenok acts causally upstream of or within positive regulation of cell migration [mutant phenotype: PMID 21220695]
- Selenok acts causally upstream of or within macrophage derived foam cell differentiation [mutant phenotype: PMID 23444136]
Other statements:
- Selenok (located in endoplasmic reticulum membrane (part of lymph node)) [direct assay: PMID 21220695]
- Selenok (located in endoplasmic reticulum membrane) [sequence orthology: GO_REF:0000008]